POLR2B: innate immunity interactions
Curated in InnateDB. Organism: Homo sapiens.

POLR2B interacts with YTHDC2 (physical association; YTHDC2 dna). chromatin immunoprecipitation assay, hepatocyte, hepatoma cell, PMID 24269672
RNF2 interacts with POLR2B (physical association). anti bait coimmunoprecipitation, epithelial cell, prostate gland, PMID 24457600; affinity chromatography technology, PMID 24457600